# Phaseollidin
KEGG compound C05230
Also called: (-)-Phaseollidin

## Properties
Formula: C20H20O4
Exact mass: 324.1362
Mol weight: 324.37

## Reactions
Phaseollidin hydrate <=> Phaseollidin + H2O (R04728, EC 4.2.1.97)

## Classification
Lipids > PK  Polyketides > PK12 Flavonoids > PK1207 Pterocarpans
Phytochemical compounds > Flavonoids > Isoflavonoids > Pterocarpans

## Cross-references
CAS: 37831-70-2
PubChem: 7626
LIPIDMAPS: LMPK12070011
KNApSAcK: C00002558
NIKKAJI: J18.400D
